Reactions of EC class 2.7.11 outside named pathways (BKMS-react) (part 3 of 4)

- non-specific serine/threonine protein kinase (EC 2.7.11.1): ATP + geminin = ADP + phosphorylated geminin
   note: natural substrates
   ids: BRENDA BS386282
- non-specific serine/threonine protein kinase (EC 2.7.11.1): ATP + Gli protein = ADP + phosphorylated Gli protein
   note: natural substrates
   ids: BRENDA BS386283
- Ca2+/calmodulin-dependent protein kinase (EC 2.7.11.17): ATP + glutamate receptor subunit GluR1 = ADP + phosphorylated glutamate receptor subunit GluR1
   note: natural substrates
   ids: BRENDA BS386284
- Ca2+/calmodulin-dependent protein kinase (EC 2.7.11.17): ATP + glutamate receptor subunit NR2B = ADP + phosphorylated glutamate receptor subunit NR2B
   note: natural substrates
   ids: BRENDA BS386285
- protein kinase C (EC 2.7.11.13): ATP + histone H1-IIIS = ADP + phosphorylated histone H1-IIIS
   note: natural substrates
   ids: BRENDA BS386289
- cGMP-dependent protein kinase (EC 2.7.11.12): ATP + human serotonin transporter = ADP + phosphorylated human serotonin transporter
   note: natural substrates
   ids: BRENDA BS386291
- IkappaB kinase (EC 2.7.11.10): ATP + IkappaB protein = ADP + phosphorylated IkappaB
   note: natural substrates
   ids: BRENDA BS386292
- protein kinase C (EC 2.7.11.13): ATP + inhibitory killer cell Ig-like receptor = ADP + phosphorylated inhibitory killer cell Ig-like receptor
   note: natural substrates
   ids: BRENDA BS386293
- cAMP-dependent protein kinase (EC 2.7.11.11): ATP + IP3R-2 = ADP + phosphorylated IP3R-2
   note: natural substrates
   ids: BRENDA BS386296
- Ca2+/calmodulin-dependent protein kinase (EC 2.7.11.17): ATP + L-type Ca2+ channel = ADP + phosphorylated L-type Ca2+ channel
   note: natural substrates
   ids: BRENDA BS386303
- non-specific serine/threonine protein kinase (EC 2.7.11.1): ATP + lamin A/C = ADP + phosphorylated lamin A/C
   note: natural substrates
   ids: BRENDA BS386306
- myosin-light-chain kinase (EC 2.7.11.18): ATP + light chain myosin II = ADP + phosphorylated light chain myosin II
   note: natural substrates
   ids: BRENDA BS386307
- non-specific serine/threonine protein kinase (EC 2.7.11.1): ATP + M3-muscarnic receptor = ADP + phosphorylated M3-muscarnic receptor
   note: natural substrates
   ids: BRENDA BS386308
- Ca2+/calmodulin-dependent protein kinase (EC 2.7.11.17): ATP + microtubule affinity regulating kinase 2 = ADP + phosphorylated microtubule affinity regulating kinase 2
   note: natural substrates
   ids: BRENDA BS386309
- myosin-light-chain kinase (EC 2.7.11.18): ATP + myosin IIB = ADP + phosphorylated myosin IIB
   note: natural substrates
   ids: BRENDA BS386310
- protein kinase C (EC 2.7.11.13): ATP + myristoylated alanine-rich C kinase substrate = ADP + phosphorylated myristoylated alanine-rich C kinase substrate
   note: natural substrates
   ids: BRENDA BS386311
- Ca2+/calmodulin-dependent protein kinase (EC 2.7.11.17): ATP + Na+-channel = ADP + phosphorylated Na+-channel
   note: natural substrates
   ids: BRENDA BS386313
- protein kinase C (EC 2.7.11.13): ATP + Na,K-ATPase = ADP + phosphorylated Na,K-ATPase
   note: natural substrates
   ids: BRENDA BS386314
- beta-adrenergic-receptor kinase (EC 2.7.11.15): ATP + Nedd4-2 = ADP + phosphorylated Nedd4-2
   note: natural substrates
   ids: BRENDA BS386316
- beta-adrenergic-receptor kinase (EC 2.7.11.15): ATP + Nedd4 = ADP + phosphorylated Nedd4
   note: natural substrates
   ids: BRENDA BS386317
- Ca2+/calmodulin-dependent protein kinase (EC 2.7.11.17): ATP + NFkappaB = ADP + phosphorylated NFkappaB
   note: natural substrates
   ids: BRENDA BS386318
- Ca2+/calmodulin-dependent protein kinase (EC 2.7.11.17): ATP + NHE-1 = ADP + phosphorylated NHE-1
   note: natural substrates
   ids: BRENDA BS386319
- rhodopsin kinase (EC 2.7.11.14): ATP + opsin = ADP + phosphoopsin
   note: natural substrates
   ids: BRENDA BS386321
- cGMP-dependent protein kinase (EC 2.7.11.12): ATP + p21-activated kinase = ADP + phosphorylated p21-activated kinase
   note: natural substrates
   ids: BRENDA BS386324
- beta-adrenergic-receptor kinase (EC 2.7.11.15): ATP + p38 MAP kinase = ADP + phosphorylated p38 MAP kinase
   note: natural substrates
   ids: BRENDA BS386325
- cAMP-dependent protein kinase (EC 2.7.11.11): ATP + paramyosin = ADP + phosphorylated paramyosin
   note: natural substrates
   ids: BRENDA BS386327
- [pyruvate dehydrogenase (acetyl-transferring)] kinase (EC 2.7.11.2): ATP + Pda1p subunit = ADP + phosphorylated Pda1p subunit
   note: natural substrates
   ids: BRENDA BS386329
- beta-adrenergic-receptor kinase (EC 2.7.11.15): ATP + PDEgamma = ADP + phosphorylated PDEgamma
   note: natural substrates
   ids: BRENDA BS386330
- beta-adrenergic-receptor kinase (EC 2.7.11.15): ATP + PDGFRbeta = ADP + phosphorylated PDGFRbeta
   note: natural substrates
   ids: BRENDA BS386331
- non-specific serine/threonine protein kinase (EC 2.7.11.1): ATP + phospholipase D = ADP + phosphorylated phospholipase D
   note: natural substrates
   ids: BRENDA BS386332
- Ca2+/calmodulin-dependent protein kinase (EC 2.7.11.17): ATP + PLB = ADP + phosphorylated PLB
   note: natural substrates
   ids: BRENDA BS386336
- Ca2+/calmodulin-dependent protein kinase (EC 2.7.11.17): ATP + PLN = ADP + phosphorylated PLN
   note: natural substrates
   ids: BRENDA BS386337
- non-specific serine/threonine protein kinase (EC 2.7.11.1): ATP + procaspase-2 = ADP + phosphorylated procaspase-2
   note: natural substrates
   ids: BRENDA BS386339
- Ca2+/calmodulin-dependent protein kinase (EC 2.7.11.17): ATP + protein CREB = ADP + phosphorylated protein CREB
   note: natural substrates
   ids: BRENDA BS386340
- non-specific serine/threonine protein kinase (EC 2.7.11.1): ATP + protein Cubitus interruptus = ADP + phosphorylated protein Cubitus interruptus
   note: natural substrates
   ids: BRENDA BS386341
- Ca2+/calmodulin-dependent protein kinase (EC 2.7.11.17): ATP + protein ERK = ADP + phosphorylated protein ERK
   note: natural substrates
   ids: BRENDA BS386342
- Ca2+/calmodulin-dependent protein kinase (EC 2.7.11.17): ATP + protein HDAC = ADP + phosphorylated protein HDAC
   note: natural substrates
   ids: BRENDA BS386343
- non-specific serine/threonine protein kinase (EC 2.7.11.1): ATP + protein LRP6 = ADP + phosphorylated protein LRP6
   note: natural substrates
   ids: BRENDA BS386344
- beta-adrenergic-receptor kinase (EC 2.7.11.15): ATP + protein M33 = ADP + phosphorylated protein M33
   note: natural substrates
   ids: BRENDA BS386345
- IkappaB kinase (EC 2.7.11.10): ATP + protein p100 = ADP + phosphorylated protein p100
   note: natural substrates
   ids: BRENDA BS386346
- G-protein-coupled receptor kinase (EC 2.7.11.16): ATP + protein p105 = ADP + phosphorylated protein p105
   note: natural substrates
   ids: BRENDA BS386347
- IkappaB kinase (EC 2.7.11.10): ATP + protein p165 = ADP + phosphorylated protein p165
   note: natural substrates
   ids: BRENDA BS386348
- Ca2+/calmodulin-dependent protein kinase (EC 2.7.11.17): ATP + protein PLB = ADP + phosphorylated protein PLB
   note: natural substrates
   ids: BRENDA BS386349
- Ca2+/calmodulin-dependent protein kinase (EC 2.7.11.17): ATP + protein PLN = ADP + phosphorylated Pprotein LN
   note: natural substrates
   ids: BRENDA BS386350
- Ca2+/calmodulin-dependent protein kinase (EC 2.7.11.17): ATP + protein RyR = ADP + phosphorylated protein RyR
   note: natural substrates
   ids: BRENDA BS386351
- non-specific serine/threonine protein kinase (EC 2.7.11.1): ATP + protein TCF3 = ADP + phosphorylated protein TCF3
   note: natural substrates
   ids: BRENDA BS386352
- Ca2+/calmodulin-dependent protein kinase (EC 2.7.11.17); cyclin-dependent kinase (EC 2.7.11.22): ATP + PSD-95 = ADP + phosphorylated PSD-95
   note: natural substrates
   ids: BRENDA BS386354
- non-specific serine/threonine protein kinase (EC 2.7.11.1); [pyruvate dehydrogenase (acetyl-transferring)] kinase (EC 2.7.11.2): ATP + pyruvate dehydrogenase complex = ADP + phosphorylated pyruvate dehydrogenase complex
   note: natural substrates
   ids: BRENDA BS386355
- beta-adrenergic-receptor kinase (EC 2.7.11.15): ATP + ribosomal protein P2 = ADP + phosphorylated ribosomal protein P2
   note: natural substrates
   ids: BRENDA BS386358
- Ca2+/calmodulin-dependent protein kinase (EC 2.7.11.17): ATP + RyR = ADP + phosphorylated RyR
   note: natural substrates
   ids: BRENDA BS386359
- non-specific serine/threonine protein kinase (EC 2.7.11.1): ATP + SIV/17E-Fr Nef protein = ADP + phosphorylated SIV/17E-Fr Nef protein
   note: natural substrates
   ids: BRENDA BS386361
- beta-adrenergic-receptor kinase (EC 2.7.11.15): ATP + Smoothened protein = ADP + phosphorylated Smoothened
   note: natural substrates
   ids: BRENDA BS386362
- beta-adrenergic-receptor kinase (EC 2.7.11.15): ATP + Smo = ADP + phosphorylated Smo
   note: natural substrates
   ids: BRENDA BS386363
- protein kinase C (EC 2.7.11.13): ATP + sodium channel = ADP + phosphorylated sodium channel
   note: natural substrates
   ids: BRENDA BS386364
- Ca2+/calmodulin-dependent protein kinase (EC 2.7.11.17): ATP + Stargazin = ADP + phosphorylated Stargazin
   note: natural substrates
   ids: BRENDA BS386367
- cGMP-dependent protein kinase (EC 2.7.11.12): ATP + target membrane SNARe complex = ADP + phosphorylated target membrane SNARe complex
   note: natural substrates
   ids: BRENDA BS386369
- cGMP-dependent protein kinase (EC 2.7.11.12): ATP + TRIM39R = ADP + phosphorylated TRIM39R
   note: natural substrates
   ids: BRENDA BS386371
- cGMP-dependent protein kinase (EC 2.7.11.12): ATP + TRIM39 = ADP + phosphorylated TRIM39
   note: natural substrates
   ids: BRENDA BS386372
- cAMP-dependent protein kinase (EC 2.7.11.11): ATP + twitchin = ADP + phosphorylated twitchin
   note: natural substrates
   ids: BRENDA BS386374
- non-specific serine/threonine protein kinase (EC 2.7.11.1): ATP + Src protein = ADP + phosphorylated Src protein
   note: natural substrates
   ids: BRENDA BS436378
- cyclin-dependent kinase (EC 2.7.11.22): ATP + bloom syndrome helicase = ADP + phosphorylated bloom syndrome helicase
   note: natural substrates
   ids: BRENDA BS390176
- cyclin-dependent kinase (EC 2.7.11.22): ATP + BRCA2 = ADP + phosphorylated BRCA2
   note: natural substrates
   ids: BRENDA BS390177
- polo kinase (EC 2.7.11.21): ATP + BubR1 = ADP + phosphorylated BubR1
   note: natural substrates
   ids: BRENDA BS390178
- cyclin-dependent kinase (EC 2.7.11.22): ATP + histone H1 = ADP + phosphorylated steroid histone H1
   note: natural substrates
   ids: BRENDA BS390180
- cyclin-dependent kinase (EC 2.7.11.22): ATP + parkin = ADP + phosphorylated parkin
   note: natural substrates
   ids: BRENDA BS390182
- polo kinase (EC 2.7.11.21): ATP + Rom2 = ADP + phosphorylated Rom2
   note: natural substrates
   ids: BRENDA BS390183
- polo kinase (EC 2.7.11.21): ATP + Tus1 = ADP + phosphorylated Tus1
   note: natural substrates
   ids: BRENDA BS390184
- non-specific serine/threonine protein kinase (EC 2.7.11.1); polo kinase (EC 2.7.11.21): ATP + Cdc25A = ADP + phosphorylated Cdc25A
   note: natural substrates
   ids: BRENDA BS391325
- beta-adrenergic-receptor kinase (EC 2.7.11.15); G-protein-coupled receptor kinase (EC 2.7.11.16): ATP + alpha1-adrenergic receptor = ADP + alpha1-adrenergic receptor phosphate
   note: natural substrates
   ids: BRENDA BS394722
- beta-adrenergic-receptor kinase (EC 2.7.11.15): ATP + alpha1D-adrenergic receptor = ADP + alpha1D-adrenergic receptor phosphate
   note: natural substrates
   ids: BRENDA BS394723
- beta-adrenergic-receptor kinase (EC 2.7.11.15): ATP + beta-adrenergic receptor = ADP + beta-adrenergic receptor phosphate
   note: natural substrates
   ids: BRENDA BS394724
- beta-adrenergic-receptor kinase (EC 2.7.11.15): ATP + beta1-adrenergic receptor = ADP + beta1-adrenergic receptor phosphate
   note: natural substrates
   ids: BRENDA BS394725
- beta-adrenergic-receptor kinase (EC 2.7.11.15): ATP + beta2-adrenergic receptor = ADP + beta2-adrenergic receptor phosphate
   note: natural substrates
   ids: BRENDA BS394726
- beta-adrenergic-receptor kinase (EC 2.7.11.15): ATP + calcium-sensing receptor = ADP + calcium-sensing receptor phosphate
   note: natural substrates
   ids: BRENDA BS394727
- myosin-light-chain kinase (EC 2.7.11.18): ATP + myosin regulatory light chain = ADP + phosphorylated myosin regulatory light chain
   note: natural substrates
   ids: BRENDA BS394769
- myosin-light-chain kinase (EC 2.7.11.18): ATP + obscurin = ADP + obscurin phosphate
   note: natural substrates
   ids: BRENDA BS394770
- [RNA-polymerase]-subunit kinase (EC 2.7.11.23): ATP + RNA polymerase II C-terminal domain = ADP + phosphoylated RNA polymerase II C-terminal domain
   note: natural substrates
   ids: BRENDA BS394776
- [RNA-polymerase]-subunit kinase (EC 2.7.11.23): ATP + RNA polymerase II C-terminal repeat domain = ADP + phosphoylated RNA polymerase II C-terminal repeat domain
   note: natural substrates
   ids: BRENDA BS394778
- [RNA-polymerase]-subunit kinase (EC 2.7.11.23): ATP + RNA polymerase II carboxy terminal domain = ADP + phosphorylated RNA polymerase II carboxy terminal domain
   note: natural substrates
   ids: BRENDA BS394780
- [RNA-polymerase]-subunit kinase (EC 2.7.11.23): ATP + Rps2 = ADP + phosphorylated Rps2
   note: natural substrates
   ids: BRENDA BS394781
- beta-adrenergic-receptor kinase (EC 2.7.11.15); G-protein-coupled receptor kinase (EC 2.7.11.16): ATP + [beta2-adrenergic receptor] = ADP + [beta2-adrenergic receptor] phosphate
   note: natural substrates
   ids: BRENDA BS394782
- elongation factor 2 kinase (EC 2.7.11.20): ATP + [eukaryotic translation elongation factor 2] = ADP + [eukaryotic translation elongation factor 2] phosphate
   note: natural substrates
   ids: BRENDA BS394783
- protein kinase C (EC 2.7.11.13): ATP + protein kinase CK2alpha = ADP + phosphorylated protein kinase CK2alpha
   note: natural substrates
   ids: BRENDA BS436363
- mitogen-activated protein kinase kinase kinase (EC 2.7.11.25): BAD + ATP = BAD-phosphate + ADP
   note: natural substrates
   ids: BRENDA BS398816
- mitogen-activated protein kinase kinase kinase (EC 2.7.11.25): MAP2K + ATP = MAP2K-phosphate + ADP
   note: natural substrates
   ids: BRENDA BS398935
- mitogen-activated protein kinase kinase kinase (EC 2.7.11.25): MEK-1 + ATP = phosphorylated MEK-1 + ADP
   note: natural substrates
   ids: BRENDA BS398936
- cGMP-dependent protein kinase (EC 2.7.11.12): ATP + Na+/K+ ATPase = ADP + phosphorylated Na+/K+ ATPase
   note: natural substrates
   ids: BRENDA BS378552
- cAMP-dependent protein kinase (EC 2.7.11.11): ATP + cellular nucleic acid binding protein = ADP + phosphorylated cellular nucleic acid binding protein
   note: natural substrates
   ids: BRENDA BS386269
- receptor protein serine/threonine kinase (EC 2.7.11.30): ATP + [actividin receptor] = ADP + [actividin receptor] phosphate
   note: natural substrates
   ids: BRENDA BS398735
- [hydroxymethylglutaryl-CoA reductase (NADPH)] kinase (EC 2.7.11.31): ATP + [endothelial nitic oxide synthase] = ADP + [endothelial nitic oxide synthase] phosphate
   note: natural substrates
   ids: BRENDA BS398736
- [hydroxymethylglutaryl-CoA reductase (NADPH)] kinase (EC 2.7.11.31): ATP + [endothelial nitric oxide synthase] = ADP + [endothelial nitric oxide synthase] phosphate
   note: natural substrates
   ids: BRENDA BS398737
- [hydroxymethylglutaryl-CoA reductase (NADPH)] kinase (EC 2.7.11.31): ATP + [glucose hexokinase regulatory protein] = ADP + [glucose hexokinase regulatory protein] phosphate
   note: natural substrates
   ids: BRENDA BS398738
- [hydroxymethylglutaryl-CoA reductase (NADPH)] kinase (EC 2.7.11.31): ATP + [Golgi-specific brefeldin A resistance factor 1] = ADP + [Golgi-specific brefeldin A resistance factor 1] phosphate
   note: natural substrates
   ids: BRENDA BS398739
- [hydroxymethylglutaryl-CoA reductase (NADPH)] kinase (EC 2.7.11.31): ATP + [histone deacetylase 5] = ADP + [histone deacetylase 5] phosphate
   note: natural substrates
   ids: BRENDA BS398740
- [hydroxymethylglutaryl-CoA reductase (NADPH)] kinase (EC 2.7.11.31): ATP + [HMG-CoA reductase] = ADP + [HMG-CoA reductase] phosphate
   note: natural substrates
   ids: BRENDA BS398741
- [hydroxymethylglutaryl-CoA reductase (NADPH)] kinase (EC 2.7.11.31): ATP + [O-GlcNAc transferase] = ADP + [O-GlcNAc transferase] phosphate
   note: natural substrates
   ids: BRENDA BS398744
- [hydroxymethylglutaryl-CoA reductase (NADPH)] kinase (EC 2.7.11.31): ATP + [smooth muscle myosin light chain kinase] = ADP + [smooth muscle myosin light chain kinase] phosphate
   note: natural substrates
   ids: BRENDA BS398746
- Fas-activated serine/threonine kinase (EC 2.7.11.8): ATP + [T-cell intracellular antigen 1] = ADP + [T-cell intracellular antigen 1 phosphoprotein]
   note: natural substrates
   ids: BRENDA BS398747
- receptor protein serine/threonine kinase (EC 2.7.11.30): ATP + [TGF-beta receptor I] = ADP + [TGF-beta receptor I] phosphate
   note: natural substrates
   ids: BRENDA BS398748
- receptor protein serine/threonine kinase (EC 2.7.11.30): ATP + [TGF-beta receptor II] = ADP + [TGF-beta receptor II] phosphate
   note: natural substrates
   ids: BRENDA BS398749
- [hydroxymethylglutaryl-CoA reductase (NADPH)] kinase (EC 2.7.11.31): ATP + ATF1 = ADP + phospho-ATF1
   note: natural substrates
   ids: BRENDA BS398758
- [hydroxymethylglutaryl-CoA reductase (NADPH)] kinase (EC 2.7.11.31): ATP + ATF2 = ADP + phospho-ATF2
   note: natural substrates
   ids: BRENDA BS398759
- [hydroxymethylglutaryl-CoA reductase (NADPH)] kinase (EC 2.7.11.31): ATP + CREB = ADP + phospho-CREB
   note: natural substrates
   ids: BRENDA BS398761
- [hydroxymethylglutaryl-CoA reductase (NADPH)] kinase (EC 2.7.11.31): ATP + CREB1 = ADP + phospho-CREB1
   note: natural substrates
   ids: BRENDA BS398762
- [hydroxymethylglutaryl-CoA reductase (NADPH)] kinase (EC 2.7.11.31): ATP + CREBL2 = ADP + phospho-CREBL2
   note: natural substrates
   ids: BRENDA BS398763
- [hydroxymethylglutaryl-CoA reductase (NADPH)] kinase (EC 2.7.11.31): ATP + CREM = ADP + phospho-CREM
   note: natural substrates
   ids: BRENDA BS398764
- non-specific serine/threonine protein kinase (EC 2.7.11.1): ATP + Cre-responsive element modulator = ADP + phospho-Crem
   note: natural substrates
   ids: BRENDA BS440161
- [hydroxymethylglutaryl-CoA reductase (NADPH)] kinase (EC 2.7.11.31): ATP + histone H1B = ADP + phospho-histone H1B
   note: natural substrates
   ids: BRENDA BS398768
- Goodpasture-antigen-binding protein kinase (EC 2.7.11.9): ATP + membrane type IV collagen = ADP + phopshorylated membrane type IV collagen
   note: natural substrates
   ids: BRENDA BS398782
- mitogen-activated protein kinase (EC 2.7.11.24): ATP + MMP-9 = ADP + phosphorylated MMP-9
   note: natural substrates
   ids: BRENDA BS398783
- [hydroxymethylglutaryl-CoA reductase (NADPH)] kinase (EC 2.7.11.31): ATP + p27 = ADP + phospho-p27
   note: natural substrates
   ids: BRENDA BS398790
- [hydroxymethylglutaryl-CoA reductase (NADPH)] kinase (EC 2.7.11.31): ATP + p53 = ADP + phospho-p53
   note: natural substrates
   ids: BRENDA BS398791
- [hydroxymethylglutaryl-CoA reductase (NADPH)] kinase (EC 2.7.11.31): ATP + PFK2 = ADP + phospho-PFK2
   note: natural substrates
   ids: BRENDA BS398792
- mitogen-activated protein kinase kinase kinase (EC 2.7.11.25): ATP + Ror2 = ADP + phospho-Ror2
   note: natural substrates
   ids: BRENDA BS398794
- mitogen-activated protein kinase (EC 2.7.11.24): ATP + Ste50 = ADP + phosphorylated Ste50
   note: natural substrates
   ids: BRENDA BS398797
- mitogen-activated protein kinase (EC 2.7.11.24): ATP + ATF2 = ADP + phosphorylated ATF2
   note: natural substrates
   ids: BRENDA BS400082
- Ca2+/calmodulin-dependent protein kinase (EC 2.7.11.17): ATP + histone deacetylase 4 = ADP + phosphorylated histone deacetylase 4
   note: natural substrates
   ids: BRENDA BS400172
- Ca2+/calmodulin-dependent protein kinase (EC 2.7.11.17): ATP + ryanodine receptor type 2 = ADP + phosphorylated ryanodine receptor type 2
   note: natural substrates
   ids: BRENDA BS400301
- cyclin-dependent kinase (EC 2.7.11.22): ATP + synaptojanin I = ADP + phosphorylated synaptojanin I
   note: natural substrates
   ids: BRENDA BS400322
- polo kinase (EC 2.7.11.21); tau-protein kinase (EC 2.7.11.26): ATP + amyloid precursor protein = ADP + phosphorylated amyloid precursor protein
   note: natural substrates
   ids: BRENDA BS407118
- tau-protein kinase (EC 2.7.11.26): ATP + cyclin D = ADP + phosphorylated cyclin D
   note: natural substrates, protein
   ids: BRENDA BS407131
- tau-protein kinase (EC 2.7.11.26): ATP + cyclin E = ADP + phosphorylated cyclin E
   note: natural substrates, protein
   ids: BRENDA BS407132
- non-specific serine/threonine protein kinase (EC 2.7.11.1): ATP + Gli1 protein = ADP + phosphorylated Gli1 protein
   note: natural substrates
   ids: BRENDA BS407138
- protein kinase C (EC 2.7.11.13): ATP + NADPH oxidase = ADP + phosphorylated NADPH oxidase
   note: natural substrates, protein
   ids: BRENDA BS407149
- tau-protein kinase (EC 2.7.11.26): ATP + nuclear factor-kappaB = ADP + phosphorylated nuclear factor-kappaB
   note: natural substrates, protein
   ids: BRENDA BS407153
- non-specific serine/threonine protein kinase (EC 2.7.11.1): ATP + histine H2A = ADP + histidine gammaH2A
   note: natural substrates
   ids: BRENDA BS410741
- non-specific serine/threonine protein kinase (EC 2.7.11.1): ATP + Cdk2 interacting protein = ADP + phosphorylated Cdk2 interacting protein
   note: natural substrates
   ids: BRENDA BS410738
- non-specific serine/threonine protein kinase (EC 2.7.11.1): ATP + cell division cycle 7 = ADP + phosphorylated cell division cycle 7
   note: natural substrates, protein
   ids: BRENDA BS410739
- non-specific serine/threonine protein kinase (EC 2.7.11.1): ATP + peptide LRRKtide = ADP + phosphorylated peptide LRRKtide
   note: natural substrates, generic, protein
   ids: BRENDA BS410743
- non-specific serine/threonine protein kinase (EC 2.7.11.1): ATP + SSH1L protein = ADP + SSH1L phosphoprotein
   note: natural substrates
   ids: BRENDA BS410744
- cAMP-dependent protein kinase (EC 2.7.11.11): ATP + bAD protein = ADP + phosphorylated bAD protein
   note: natural substrates
   ids: BRENDA BS436317
- [tyrosine 3-monooxygenase] kinase (EC 2.7.11.6): ATP + [tyrosine 3-monooxygenase] = ADP + [tyrosine 3-monooxygenase] phosphate
   note: natural substrates
   ids: BRENDA BS357149
- [RNA-polymerase]-subunit kinase (EC 2.7.11.23): ATP + [DNA-directed eukaryotic RNA polymerase II subunit IIa] = ADP + phospho-[DNA-directed RNA polymerase II subunit IIa]
   note: natural substrates
   ids: BRENDA BS357276
- cGMP-dependent protein kinase (EC 2.7.11.12): ATP + BAD protein = ADP + BAD phosphoprotein
   note: natural substrates
   ids: BRENDA BS421855
- cAMP-dependent protein kinase (EC 2.7.11.11): ATP + CREB protein = ADP + CREB phosphoprotein
   note: natural substrates
   ids: BRENDA BS421864
- cyclin-dependent kinase (EC 2.7.11.22): ATP + Dab1 protein = ADP + Dab1 phosphoprotein
   note: natural substrates
   ids: BRENDA BS421867
- cGMP-dependent protein kinase (EC 2.7.11.12): ATP + DAPK2 protein = ADP + DAPK2 phosphoprotein
   note: natural substrates
   ids: BRENDA BS421868
- cyclin-dependent kinase (EC 2.7.11.22): ATP + early mitotic inhibitor 1 protein = ADP + early mitotic inhibitor 1 phosphoprotein
   note: natural substrates
   ids: BRENDA BS421869
- cGMP-dependent protein kinase (EC 2.7.11.12): ATP + GluA1 protein = ADP + GluA1 phosphoprotein
   note: natural substrates
   ids: BRENDA BS421873
- cyclin-dependent kinase (EC 2.7.11.22): ATP + MEP50 protein = ADP + MEP50 phosphoprotein
   note: natural substrates
   ids: BRENDA BS421880
- cyclin-dependent kinase (EC 2.7.11.22): ATP + p35 protein = ADP + p35 phosphoprotein
   note: natural substrates
   ids: BRENDA BS421884
- Ca2+/calmodulin-dependent protein kinase (EC 2.7.11.17): ATP + NADPH oxidase 5 = ADP + phosphoraletd NADPH oxidase 5
   note: natural substrates
   ids: BRENDA BS421881
- non-specific serine/threonine protein kinase (EC 2.7.11.1): ATP + 4E-BP1 protein = ADP + phosphorylated 4E-BP1 protein
   note: natural substrates
   ids: BRENDA BS421850
- cAMP-dependent protein kinase (EC 2.7.11.11): ATP + beta-catenin = ADP + phosphorylated beta-cateniin
   note: natural substrates, protein
   ids: BRENDA BS421856
- Ca2+/calmodulin-dependent protein kinase (EC 2.7.11.17): ATP + Ca2+/calmodulin-dependent protein kinase I = ADP + phosphorylated Ca2+/calmodulin-dependent protein kinase I
   note: natural substrates
   ids: BRENDA BS421858
- Ca2+/calmodulin-dependent protein kinase (EC 2.7.11.17): ATP + Ca2+/calmodulin-dependent protein kinase IV = ADP + phosphorylated Ca2+/calmodulin-dependent protein kinase IV
   note: natural substrates
   ids: BRENDA BS421857
- non-specific serine/threonine protein kinase (EC 2.7.11.1): ATP + CIRCADIAN CLOCK ASSOCIATED1 = ADP + phosphorylated CIRCADIAN CLOCK ASSOCIATED1
   note: natural substrates, generic, protein
   ids: BRENDA BS421859
- cyclin-dependent kinase (EC 2.7.11.22): ATP + eukaryotic elongation factor 2 = ADP + phosphorylated eukaryotic elongation factor 2
   note: natural substrates, protein
   ids: BRENDA BS421870
- Ca2+/calmodulin-dependent protein kinase (EC 2.7.11.17): ATP + Kir6.2 subunit of cardiac ATP-sensitive potassium channel = ADP + phosphorylated Kir6.2 subunit of cardiac ATP-sensitive potassium channel
   note: natural substrates, protein
   ids: BRENDA BS421877
- non-specific serine/threonine protein kinase (EC 2.7.11.1): ATP + maize eukaryotic translation initiation factor 5A = ADP + phosphorylated maize eukaryotic translation initiation factor 5A
   note: natural substrates, protein
   ids: BRENDA BS421879
- cAMP-dependent protein kinase (EC 2.7.11.11): ATP + NDUFS4 subunit of complex I = ADP + phosphorylated NDUFS4 subunit of complex I
   note: natural substrates, protein
   ids: BRENDA BS421882
- Ca2+/calmodulin-dependent protein kinase (EC 2.7.11.17): ATP + Notch1 protein = ADP + phosphorylated Notch1 protein
   note: natural substrates
   ids: BRENDA BS421883
- Ca2+/calmodulin-dependent protein kinase (EC 2.7.11.17): ATP + Raf-1 protein = ADP + phosphorylated Raf-1 protein
   note: natural substrates
   ids: BRENDA BS421887
- cyclin-dependent kinase (EC 2.7.11.22): ATP + RNA polymerase II C-terminal domain = ADP + phosphorylated RNA polymerase II C-terminal domain
   note: natural substrates, generic, protein
   ids: BRENDA BS421890
- cyclin-dependent kinase (EC 2.7.11.22): ATP + Rad9 protein = ADP + Rad9 phosphoprotein
   note: natural substrates
   ids: BRENDA BS421886
- cyclin-dependent kinase (EC 2.7.11.22): ATP + retinoblastoma protein = ADP + retinoblastoma phosphoprotein
   note: natural substrates, generic, protein
   ids: BRENDA BS421888
- cyclin-dependent kinase (EC 2.7.11.22): ATP + RNA polymerase II C-terminal domain protein = ADP + RNA polymerase II C-terminal domain phosphoprotein
   note: natural substrates, generic, protein
   ids: BRENDA BS421889
- cyclin-dependent kinase (EC 2.7.11.22): ATP + STAT3 protein = ADP + STAT3 phosphoprotein
   note: natural substrates
   ids: BRENDA BS421892
- cAMP-dependent protein kinase (EC 2.7.11.11): ATP + [cystic fibrosis transmembrane conductance regulator protein] = ADP + [cystic fibrosis transmembrane conductance regulator phosphoprotein]
   note: natural substrates
   ids: BRENDA BS421897
- IkappaB kinase (EC 2.7.11.10): ATP + [IFN regulatory factor 3 protein] = ADP + [IFN regulatory factor 3 phosphoprotein]
   note: natural substrates
   ids: BRENDA BS421899
- IkappaB kinase (EC 2.7.11.10): ATP + [IRF3 protein] = ADP + [IRF3 phosphoprotein]
   note: natural substrates
   ids: BRENDA BS421900
- IkappaB kinase (EC 2.7.11.10): ATP + [leucine-rich repeat kinase 2 protein] = ADP + [leucine-rich repeat kinase 2 phosphoprotein]
   note: natural substrates
   ids: BRENDA BS421901
- IkappaB kinase (EC 2.7.11.10): ATP + [optineurin protein] = ADP + [optineurin phosphoprotein]
   note: natural substrates
   ids: BRENDA BS421904
- IkappaB kinase (EC 2.7.11.10): ATP + [p73 protein] = ADP + [p73 phosphoprotein]
   note: natural substrates
   ids: BRENDA BS421905
- cAMP-dependent protein kinase (EC 2.7.11.11): ATP + [Whi3 cell cycle regulator protein] = ADP + [Whi3 cell cycle regulator phosphoprotein]
   note: natural substrates
   ids: BRENDA BS421910
- beta-adrenergic-receptor kinase (EC 2.7.11.15): histamine H2 receptor + ATP = phosphorylated histamine H2 receptor + ADP
   note: natural substrates, protein
   ids: BRENDA BS424831
- beta-adrenergic-receptor kinase (EC 2.7.11.15); G-protein-coupled receptor kinase (EC 2.7.11.16): moesin + ATP = phosphorylated moesin + ADP
   note: natural substrates, protein
   ids: BRENDA BS424906
- beta-adrenergic-receptor kinase (EC 2.7.11.15): radixin + ATP = phosphorylated radixin + ADP
   note: natural substrates, protein
   ids: BRENDA BS424988